Organism: Nitrosomonas europaea (strain ATCC 19718 / CIP 103999 / KCTC 2705 / NBRC 14298)

Sub-pathway: D-alanine from L-alanine
Step 1 of 1: Alanine racemase, gene alr (NE1417), UniProt Q82UR4, EC 5.1.1.1
  L-alanine = D-alanine [RHEA:20249]
  Cofactors: pyridoxal 5'-phosphate
  Function: Catalyzes the interconversion of L-alanine and D-alanine. May also act on other amino acids.
  Evidence for the pathway: by sequence model

Pathway: D-alanine biosynthesis (amino-acid biosynthesis) in Nitrosomonas europaea (strain ATCC 19718 / CIP 103999 / KCTC 2705 / NBRC 14298).
